EC 4.2.3.147: pimaradiene synthase

Reaction catalysed:
- (+)-copalyl diphosphate = (-)-pimara-8(14),15-diene + diphosphate
Comments:
- Isolated from the plants Pinus banksiana (jack pine) and Pinus contorta (lodgepole pine).
Class: Lyases (EC 4.-.-.-) > Carbon-oxygen lyases (EC 4.2.-.-) > Acting on phosphates (EC 4.2.3.-)
Rhea reactions: (+)-copalyl diphosphate = (-)-pimara-8(14),15-diene + diphosphate (RHEA:42984)
Cofactors recorded on its proteins: Mg(2+) (2)
Pathways recorded on its proteins:
- Terpene metabolism; oleoresin biosynthesis (2)

Swiss-Prot proteins (2 in 2 organisms):
- Pinus banksiana (Jack pine) (Pinus divaricata): TPS-mPim1 (M4HY08)
- Pinus contorta (Shore pine) (Lodgepole pine): TPS-mPim1 (M4HYC8)
